Organism: Verminephrobacter eiseniae (strain EF01-2)

Sub-pathway: heme O from protoheme
Step 1 of 1: Protoheme IX farnesyltransferase, gene ctaB (Veis_1388), UniProt A1WHP5, EC 2.5.1.141
  heme b + (2E,6E)-farnesyl diphosphate + H2O = Fe(II)-heme o + diphosphate [RHEA:28070]
  Location: Cell inner membrane; Multi-pass membrane protein
  Function: Converts heme B (protoheme IX) to heme O by substitution of the vinyl group on carbon 2 of heme B porphyrin ring with a hydroxyethyl farnesyl side group.
  Evidence for the pathway: by sequence model

Pathway: heme O biosynthesis (porphyrin-containing compound metabolism) in Verminephrobacter eiseniae (strain EF01-2).
